Organism: Homo sapiens

Regulation collected from pathway and interaction resources:
1. AR (Androgen receptor) regulates transcription of [this gene product] [HTRIdb; PMID 20610535]
2. E2F4 (Transcription factor E2F4) regulates transcription of [this gene product] [HTRIdb; PMID 17531812]
3. FOXP3 (Forkhead box protein P3) regulates transcription of [this gene product] [HTRIdb; PMID 20554955]

Target: LINC00114
Identifier: Q6XXX2
Protein name: Putative uncharacterized protein encoded by LINC00114